EC 2.3.1.274: phosphate acyltransferase (part 1 of 2)

Other names: acyl-[acyl-carrier-protein]--phosphate acyltransferase; acyl-ACP phosphotransacylase; phosphate-acyl-ACP acyltransferase
Class: Transferases (EC 2.-.-.-) > Acyltransferases (EC 2.3.-.-) > Transferring groups other than amino-acyl groups (EC 2.3.1.-)
Reaction catalysed:
- a fatty acyl-[ACP] + phosphate = an acyl phosphate + holo-[ACP]
Rhea reactions: a fatty acyl-[ACP] + phosphate = an acyl phosphate + holo-[ACP] (RHEA:42292)
Comments:
- The enzyme, found in bacteria, catalyzes the synthesis of fatty acyl-phosphate from acyl-[acyl carrier protein], a step in the most widely distributed bacterial pathway for the initiation of phospholipid formation.
- While the activity is modestly enhanced by Mg(2+), the enzyme does not require a divalent cation.
- Formerly EC 2.3.1.n2.
Pathways recorded on its proteins:
- Lipid metabolism; phospholipid metabolism (571)

Swiss-Prot proteins (571 in 571 organisms):
- Acaryochloris marina (strain MBIC 11017): plsX (B0CE66)
- Acetivibrio thermocellus (strain ATCC 27405 / DSM 1237 / JCM 9322 / NBRC 103400 / NCIMB 10682 / NRRL B-4536 / VPI 7372) (Clostridium thermocellum): plsX (A3DDZ2)
- Acholeplasma laidlawii (strain PG-8A): plsX (A9NES3)
- Acidiphilium cryptum (strain JF-5): plsX (A5FV66)
- Acidobacterium capsulatum (strain ATCC 51196 / DSM 11244 / BCRC 80197 / JCM 7670 / NBRC 15755 / NCIMB 13165 / 161): plsX (C1F8B4)
- Acidovorax ebreus (strain TPSY) (Diaphorobacter sp. (strain TPSY)): plsX (B9MDR0)
- Acidovorax sp. (strain JS42): plsX (A1WAX9)
- Actinobacillus pleuropneumoniae serotype 5b (strain L20): plsX (A3N233)
- Actinobacillus succinogenes (strain ATCC 55618 / DSM 22257 / CCUG 43843 / 130Z): plsX (A6VQV3)
- Aeromonas hydrophila subsp. hydrophila (strain ATCC 7966 / DSM 30187 / BCRC 13018 / CCUG 14551 / JCM 1027 / KCTC 2358 / NCIMB 9240 / NCTC 8049): plsX (A0KKH1)
- Aeromonas salmonicida (strain A449): plsX (A4SMK2)
- Afipia carboxidovorans (strain ATCC 49405 / DSM 1227 / KCTC 32145 / OM5) (Oligotropha carboxidovorans): plsX (B6JGR6)
- Agrobacterium fabrum (strain C58 / ATCC 33970) (Agrobacterium tumefaciens (strain C58)): plsX (Q8UG63)
- Akkermansia muciniphila (strain ATCC BAA-835 / DSM 22959 / JCM 33894 / BCRC 81048 / CCUG 64013 / CIP 107961 / Muc): plsX (B2UMF9)
- Albidiferax ferrireducens (strain ATCC BAA-621 / DSM 15236 / T118) (Rhodoferax ferrireducens): plsX (Q21XP5)
- Alcanivorax borkumensis (strain ATCC 700651 / DSM 11573 / NCIMB 13689 / SK2): plsX (Q0VQN3)
- Aliarcobacter butzleri (strain RM4018) (Arcobacter butzleri): plsX (A8ERJ5)
- Aliivibrio fischeri (strain ATCC 700601 / ES114) (Vibrio fischeri): plsX (Q5E408)
- Aliivibrio fischeri (strain MJ11) (Vibrio fischeri): plsX (B5FG42)
- Aliivibrio salmonicida (strain LFI1238) (Vibrio salmonicida (strain LFI1238)): plsX (B6EIZ7)
- Alkalilimnicola ehrlichii (strain ATCC BAA-1101 / DSM 17681 / MLHE-1): plsX (Q0A8R4)
- Alkaliphilus metalliredigens (strain QYMF): plsX (A6TRU2)
- Alkaliphilus oremlandii (strain OhILAs) (Clostridium oremlandii (strain OhILAs)): plsX (A8MHA8)
- Anaeromyxobacter dehalogenans (strain 2CP-C): plsX (Q2ILJ2)
- Anaeromyxobacter dehalogenans (strain ATCC BAA-258 / DSM 21875 / 2CP-1): plsX (B8JEX6)
- Anaeromyxobacter sp. (strain Fw109-5): plsX (A7HDZ5)
- Anaeromyxobacter sp. (strain K): plsX (B4UIN4)
- Anaplasma marginale (strain Florida): plsX (B9KJ29)
- Anaplasma marginale (strain St. Maries): plsX (Q5PA97)
- Anaplasma phagocytophilum (strain HZ): plsX (Q2GL23)
- Anoxybacillus flavithermus (strain DSM 21510 / WK1): plsX (B7GGF3)
- Aquifex aeolicus (strain VF5): plsX (O67186)
- Aromatoleum aromaticum (strain DSM 19018 / LMG 30748 / EbN1) (Azoarcus sp. (strain EbN1)): plsX (Q5P0D7)
- Aster yellows witches'-broom phytoplasma (strain AYWB): plsX (Q2NJY4)
- Azoarcus olearius: plsX (A1K5Y4)
- Azorhizobium caulinodans (strain ATCC 43989 / DSM 5975 / JCM 20966 / LMG 6465 / NBRC 14845 / NCIMB 13405 / ORS 571): plsX (A8I5L3)
- Bacillus anthracis: plsX (Q81WI5)
- Bacillus anthracis (strain A0248): plsX (C3P624)
- Bacillus anthracis (strain CDC 684 / NRRL 3495): plsX (C3L774)
- Bacillus cereus (strain 03BB102): plsX (C1EP77)
- Bacillus cereus (strain AH187): plsX (B7HLI6)
- Bacillus cereus (strain AH820): plsX (B7JJU0)
- Bacillus cereus (strain ATCC 10987 / NRS 248): plsX (Q732L7)
- Bacillus cereus (strain ATCC 14579 / DSM 31 / CCUG 7414 / JCM 2152 / NBRC 15305 / NCIMB 9373 / NCTC 2599 / NRRL B-3711): plsX (Q819V4)
- Bacillus cereus (strain B4264): plsX (B7HDX6)
- Bacillus cereus (strain G9842): plsX (B7IUL2)
- Bacillus cereus (strain ZK / E33L): plsX (Q636H3)
- Bacillus cytotoxicus (strain DSM 22905 / CIP 110041 / 391-98 / NVH 391-98): plsX (A7GRI3)
- Bacillus licheniformis (strain ATCC 14580 / DSM 13 / JCM 2505 / CCUG 7422 / NBRC 12200 / NCIMB 9375 / NCTC 10341 / NRRL NRS-1264 / Gibson 46): plsX (Q65JQ9)
- Bacillus mycoides (strain KBAB4) (Bacillus weihenstephanensis): plsX (A9VT91)
- Bacillus pumilus (strain SAFR-032): plsX (A8FD54)
- Bacillus subtilis (strain 168): plsX (P71018)
- Bacillus thuringiensis (strain Al Hakam): plsX (A0RHM6)
- Bacillus thuringiensis subsp. konkukian (strain 97-27): plsX (Q6HEW2)
- Bacillus velezensis (strain DSM 23117 / BGSC 10A6 / LMG 26770 / FZB42) (Bacillus amyloliquefaciens subsp. plantarum): plsX (A7Z4K9)
- Bartonella bacilliformis (strain ATCC 35685 / KC583 / Herrer 020/F12,63): plsX (A1USI8)
- Bartonella henselae (strain ATCC 49882 / DSM 28221 / CCUG 30454 / Houston 1) (Rochalimaea henselae): plsX (Q6G3K5)
- Bartonella quintana (strain Toulouse) (Rochalimaea quintana): plsX (Q6G001)
- Bartonella tribocorum (strain DSM 28219 / CCUG 45778 / CIP 105476 / IBS 506): plsX (A9IVB5)
- Beijerinckia indica subsp. indica (strain ATCC 9039 / DSM 1715 / NCIMB 8712): plsX (B2IEJ5)
- Blochmanniella floridana: plsX (Q7VR17)
- Blochmanniella pennsylvanica (strain BPEN): plsX (Q492Q3)
- Bordetella bronchiseptica (strain ATCC BAA-588 / NCTC 13252 / RB50) (Alcaligenes bronchisepticus): plsX (Q7WD19)
- Bordetella parapertussis (strain 12822 / ATCC BAA-587 / NCTC 13253): plsX (Q7W5I3)
- Bordetella pertussis (strain Tohama I / ATCC BAA-589 / NCTC 13251): plsX (Q7VW28)
- Bordetella petrii (strain ATCC BAA-461 / DSM 12804 / CCUG 43448 / CIP 107267 / Se-1111R): plsX (A9IIH2)
- Brachyspira hyodysenteriae (strain ATCC 49526 / WA1): plsX (C0R200)
- Bradyrhizobium diazoefficiens (strain JCM 10833 / BCRC 13528 / IAM 13628 / NBRC 14792 / USDA 110): plsX (Q89K88)
- Bradyrhizobium sp. (strain BTAi1 / ATCC BAA-1182): plsX (A5EKG6)
- Bradyrhizobium sp. (strain ORS 278): plsX (A4YW85)
- Brevibacillus brevis (strain 47 / JCM 6285 / NBRC 100599): plsX (C0ZFP6)
- Brucella abortus (strain 2308): plsX (Q2YNC0)
- Brucella abortus (strain S19): plsX (B2S523)
- Brucella abortus biovar 1 (strain 9-941): plsX (Q57DX5)
- Brucella anthropi (strain ATCC 49188 / DSM 6882 / CCUG 24695 / JCM 21032 / LMG 3331 / NBRC 15819 / NCTC 12168 / Alc 37) (Ochrobactrum anthropi): plsX (A6X1X9)
- Brucella canis (strain ATCC 23365 / NCTC 10854 / RM-666): plsX (A9MAF5)
- Brucella melitensis biotype 1 (strain ATCC 23456 / CCUG 17765 / NCTC 10094 / 16M): plsX (Q8YGH8)
- Brucella melitensis biotype 2 (strain ATCC 23457): plsX (C0RIB2)
- Brucella ovis (strain ATCC 25840 / 63/290 / NCTC 10512): plsX (A5VPV7)
- Brucella suis (strain ATCC 23445 / NCTC 10510): plsX (B0CLA1)
- Brucella suis biovar 1 (strain 1330): plsX (Q8G1E1)
- Burkholderia ambifaria (strain ATCC BAA-244 / DSM 16087 / CCUG 44356 / LMG 19182 / AMMD) (Burkholderia cepacia (strain AMMD)): plsX (Q0BH18)
- Burkholderia ambifaria (strain MC40-6): plsX (B1YVL0)
- Burkholderia cenocepacia (strain HI2424): plsX (A0K5U5)
- Burkholderia lata (strain ATCC 17760 / DSM 23089 / LMG 22485 / NCIMB 9086 / R18194 / 383): plsX (Q39I87)
- Burkholderia mallei (strain ATCC 23344): plsX (Q62LU3)
- Burkholderia mallei (strain NCTC 10229): plsX (A2S9Y1)
- Burkholderia mallei (strain NCTC 10247): plsX (A3MM56)
- Burkholderia mallei (strain SAVP1): plsX (A1V6D1)
- Burkholderia multivorans (strain ATCC 17616 / 249): plsX (A9ADF2)
- Burkholderia orbicola (strain AU 1054): plsX (Q1BXV5)
- Burkholderia orbicola (strain MC0-3): plsX (B1JY99)
- Burkholderia pseudomallei (strain 1106a): plsX (A3NXN0)
- Burkholderia pseudomallei (strain 1710b): plsX (Q3JQ64)
- Burkholderia pseudomallei (strain 668): plsX (A3NBU3)
- Burkholderia pseudomallei (strain K96243): plsX (Q63S82)
- Burkholderia thailandensis (strain ATCC 700388 / DSM 13276 / CCUG 48851 / CIP 106301 / E264): plsX (Q2SXU8)
- Burkholderia vietnamiensis (strain G4 / LMG 22486) (Burkholderia cepacia (strain R1808)): plsX (A4JCP7)
- Caldanaerobacter subterraneus subsp. tengcongensis (strain DSM 15242 / JCM 11007 / NBRC 100824 / MB4) (Thermoanaerobacter tengcongensis): plsX (Q8R9V6)
- Caldicellulosiruptor bescii (strain ATCC BAA-1888 / DSM 6725 / KCTC 15123 / Z-1320) (Anaerocellum thermophilum): plsX (B9MRF0)
- Caldicellulosiruptor saccharolyticus (strain ATCC 43494 / DSM 8903 / Tp8T 6331): plsX (A4XJV9)
- Campylobacter concisus (strain 13826): plsX (A7ZC02)
- Campylobacter curvus (strain 525.92): plsX (A7H053)
- Campylobacter fetus subsp. fetus (strain 82-40): plsX (A0RMK7)
- Campylobacter hominis (strain ATCC BAA-381 / DSM 21671 / CCUG 45161 / LMG 19568 / NCTC 13146 / CH001A): plsX (A7I3D5)
- Campylobacter jejuni (strain RM1221): plsX (Q5HWE2)
- Campylobacter jejuni subsp. doylei (strain ATCC BAA-1458 / RM4099 / 269.97): plsX (A7H540)
- Campylobacter jejuni subsp. jejuni serotype O:2 (strain ATCC 700819 / NCTC 11168): plsX (Q9PIH0)
- Campylobacter jejuni subsp. jejuni serotype O:23/36 (strain 81-176): plsX (A1VY48)
- Campylobacter jejuni subsp. jejuni serotype O:6 (strain 81116 / NCTC 11828): plsX (A8FKB8)
- Campylobacter lari (strain RM2100 / D67 / ATCC BAA-1060): plsX (B9KDL4)
- Carboxydothermus hydrogenoformans (strain ATCC BAA-161 / DSM 6008 / Z-2901): plsX (Q3AC51)
- Caulobacter vibrioides (strain ATCC 19089 / CIP 103742 / CB 15) (Caulobacter crescentus): plsX (Q9A8I5)
- Cellvibrio japonicus (strain Ueda107) (Pseudomonas fluorescens subsp. cellulosa): plsX (B3PEU9)
- Cereibacter sphaeroides (strain ATCC 17023 / DSM 158 / JCM 6121 / CCUG 31486 / LMG 2827 / NBRC 12203 / NCIMB 8253 / ATH 2.4.1.) (Rhodobacter sphaeroides): plsX (Q3J364)
- Cereibacter sphaeroides (strain ATCC 17025 / ATH 2.4.3) (Rhodobacter sphaeroides): plsX (A4WTT8)
- Cereibacter sphaeroides (strain ATCC 17029 / ATH 2.4.9) (Rhodobacter sphaeroides): plsX (A3PJ65)
- Cereibacter sphaeroides (strain KD131 / KCTC 12085) (Rhodobacter sphaeroides): plsX (B9KR58)
- Chelativorans sp. (strain BNC1): plsX (Q11J84)
- Chlamydia abortus (strain DSM 27085 / S26/3) (Chlamydophila abortus): plsX (Q5L575)
- Chlamydia caviae (strain ATCC VR-813 / DSM 19441 / 03DC25 / GPIC) (Chlamydophila caviae): plsX (Q821X8)
- Chlamydia felis (strain Fe/C-56) (Chlamydophila felis): plsX (Q255Q8)
- Chlamydia muridarum (strain MoPn / Nigg): plsX (Q9PLB1)
- Chlamydia pneumoniae (Chlamydophila pneumoniae): plsX (Q9Z6U6)
- Chlamydia trachomatis serovar A (strain ATCC VR-571B / DSM 19440 / HAR-13): plsX (Q3KKN0)
- Chlamydia trachomatis serovar D (strain ATCC VR-885 / DSM 19411 / UW-3/Cx): plsX (O84817)
- Chlamydia trachomatis serovar L2 (strain ATCC VR-902B / DSM 19102 / 434/Bu): plsX (B0B939)
- Chlamydia trachomatis serovar L2b (strain UCH-1/proctitis): plsX (B0BAR8)
- Chlorobaculum parvum (strain DSM 263 / NCIMB 8327) (Chlorobium vibrioforme subsp. thiosulfatophilum): plsX (B3QRN8)
- Chlorobaculum tepidum (strain ATCC 49652 / DSM 12025 / NBRC 103806 / TLS) (Chlorobium tepidum): plsX (Q8KAP3)
- Chromobacterium violaceum (strain ATCC 12472 / DSM 30191 / JCM 1249 / CCUG 213 / NBRC 12614 / NCIMB 9131 / NCTC 9757 / MK): plsX (Q7NSK6)
- Chromohalobacter israelensis (strain ATCC BAA-138 / DSM 3043 / CIP 106854 / NCIMB 13768 / 1H11) (Chromohalobacter salexigens): plsX (Q1QX56)
- Citrifermentans bemidjiense (strain ATCC BAA-1014 / DSM 16622 / JCM 12645 / Bem) (Geobacter bemidjiensis): plsX (B5E8U7)
- Citrobacter koseri (strain ATCC BAA-895 / CDC 4225-83 / SGSC4696): plsX (A8AHY2)
- Clostridioides difficile (strain 630) (Peptoclostridium difficile): plsX (Q18B41)
- Clostridium acetobutylicum (strain ATCC 824 / DSM 792 / JCM 1419 / IAM 19013 / LMG 5710 / NBRC 13948 / NRRL B-527 / VKM B-1787 / 2291 / W): plsX (Q97IA6)
- Clostridium beijerinckii (strain ATCC 51743 / NCIMB 8052) (Clostridium acetobutylicum): plsX (A6LSM0)
- Clostridium botulinum (strain 657 / Type Ba4): plsX (C3L0F4)
- Clostridium botulinum (strain ATCC 19397 / Type A): plsX (A7FW21)
- Clostridium botulinum (strain Alaska E43 / Type E3): plsX (B2V4D4)
- Clostridium botulinum (strain Eklund 17B / Type B): plsX (B2TJ20)
- Clostridium botulinum (strain Kyoto / Type A2): plsX (C1FSM7)
- Clostridium botulinum (strain Langeland / NCTC 10281 / Type F): plsX (A7GG45)
- Clostridium botulinum (strain Loch Maree / Type A3): plsX (B1KWP6)
- Clostridium botulinum (strain Okra / Type B1): plsX (B1II87)
- Clostridium kluyveri (strain ATCC 8527 / DSM 555 / NBRC 12016 / NCIMB 10680 / K1): plsX (A5N805)
- Clostridium kluyveri (strain NBRC 12016): plsX (B9E1G6)
- Clostridium novyi (strain NT): plsX (A0Q0Z2)
- Clostridium perfringens (strain 13 / Type A): plsX (Q8XJN6)
- Clostridium perfringens (strain ATCC 13124 / DSM 756 / JCM 1290 / NCIMB 6125 / NCTC 8237 / Type A): plsX (Q0TPN3)
- Clostridium perfringens (strain SM101 / Type A): plsX (Q0SSA0)
- Clostridium tetani (strain Massachusetts / E88): plsX (Q895N0)
- Colwellia psychrerythraea (strain 34H / ATCC BAA-681) (Vibrio psychroerythus): plsX (Q482K2)
- Coxiella burnetii (strain CbuG_Q212) (Coxiella burnetii (strain Q212)): plsX (B6J1I7)
- Coxiella burnetii (strain CbuK_Q154) (Coxiella burnetii (strain Q154)): plsX (B6J8E6)
- Coxiella burnetii (strain Dugway 5J108-111): plsX (A9KEA2)
- Coxiella burnetii (strain RSA 331 / Henzerling II): plsX (A9NBY2)
- Coxiella burnetii (strain RSA 493 / Nine Mile phase I): plsX (Q83E40)
- Crocosphaera subtropica (strain ATCC 51142 / BH68) (Cyanothece sp. (strain ATCC 51142)): plsX (B1WXU8)
- Cronobacter sakazakii (strain ATCC BAA-894) (Enterobacter sakazakii): plsX (A7MFQ5)
- Cupriavidus metallidurans (strain ATCC 43123 / DSM 2839 / NBRC 102507 / CH34) (Ralstonia metallidurans): plsX (Q1LKL8)
- Cupriavidus necator (strain ATCC 17699 / DSM 428 / KCTC 22496 / NCIMB 10442 / H16 / Stanier 337) (Ralstonia eutropha): plsX (Q0K8L8)
- Cupriavidus pinatubonensis (strain JMP 134 / LMG 1197) (Cupriavidus necator (strain JMP 134)): plsX (Q46Z04)
- Cupriavidus taiwanensis (strain DSM 17343 / BCRC 17206 / CCUG 44338 / CIP 107171 / LMG 19424 / R1) (Ralstonia taiwanensis (strain LMG 19424)): plsX (B3R214)
- Cyanothece sp. (strain PCC 7425 / ATCC 29141): plsX (B8HY55)
- Cytophaga hutchinsonii (strain ATCC 33406 / DSM 1761 / CIP 103989 / NBRC 15051 / NCIMB 9469 / D465): plsX (Q11UM2)
- Dechloromonas aromatica (strain RCB): plsX (Q47EH2)
- Dehalococcoides mccartyi (strain ATCC BAA-2100 / JCM 16839 / KCTC 5957 / BAV1): plsX (A5FRR6)
- Dehalococcoides mccartyi (strain ATCC BAA-2266 / KCTC 15142 / 195) (Dehalococcoides ethenogenes (strain 195)): plsX (Q3Z912)
- Dehalococcoides mccartyi (strain CBDB1): plsX (Q3ZZV6)
- Deinococcus geothermalis (strain DSM 11300 / CIP 105573 / AG-3a): plsX (Q1IXA5)
- Deinococcus radiodurans (strain ATCC 13939 / DSM 20539 / JCM 16871 / CCUG 27074 / LMG 4051 / NBRC 15346 / NCIMB 9279 / VKM B-1422 / R1): plsX (Q46578)
- Delftia acidovorans (strain DSM 14801 / SPH-1): plsX (A9BNK7)
- Desulfitobacterium hafniense (strain DSM 10664 / DCB-2): plsX (B8FRS7)
- Desulfitobacterium hafniense (strain Y51): plsX (Q24U39)
- Desulforamulus reducens (strain ATCC BAA-1160 / DSM 100696 / MI-1) (Desulfotomaculum reducens): plsX (A4J690)
- Desulforudis audaxviator (strain MP104C): plsX (B1I2E9)
- Dichelobacter nodosus (strain VCS1703A): plsX (A5EXD6)
- Dictyoglomus thermophilum (strain ATCC 35947 / DSM 3960 / H-6-12): plsX (B5YF54)
- Dictyoglomus turgidum (strain DSM 6724 / Z-1310): plsX (B8E0Y4)
- Dinoroseobacter shibae (strain DSM 16493 / NCIMB 14021 / DFL 12): plsX (A8LLT3)
- Ectopseudomonas mendocina (strain ymp) (Pseudomonas mendocina): plsX (A4XSS4)
- Ehrlichia canis (strain Jake): plsX (Q3YRP6)
- Ehrlichia chaffeensis (strain ATCC CRL-10679 / Arkansas): plsX (Q2GH18)
- Ehrlichia ruminantium (strain Gardel): plsX (Q5FFT4)
- Ehrlichia sennetsu (strain ATCC VR-367 / Miyayama) (Neorickettsia sennetsu): plsX (Q2GDD6)
- Elusimicrobium minutum (strain Pei191): plsX (B2KC86)
- Endomicrobium trichonymphae: plsX (B1H0Q6)
- Enterobacter sp. (strain 638): plsX (A4W9A4)
- Enterococcus faecalis (strain ATCC 700802 / V583): plsX (Q82ZE8)
- Erwinia tasmaniensis (strain DSM 17950 / CFBP 7177 / CIP 109463 / NCPPB 4357 / Et1/99): plsX (B2VDK8)
- Erythrobacter litoralis (strain HTCC2594): plsX (Q2N924)
- Escherichia coli (strain 55989 / EAEC): plsX (B7LG23)
- Escherichia coli (strain ATCC 8739 / DSM 1576 / NBRC 3972 / NCIMB 8545 / WDCM 00012 / Crooks): plsX (B1IV13)
- Escherichia coli (strain K12 / DH10B): plsX (B1XA00)
- Escherichia coli (strain K12 / MC4100 / BW2952): plsX (C4ZS30)
- Escherichia coli (strain K12): plsX (P27247)
- Escherichia coli (strain SMS-3-5 / SECEC): plsX (B1LI55)
- Escherichia coli (strain UTI89 / UPEC): plsX (Q1RD67)
- Escherichia coli O139:H28 (strain E24377A / ETEC): plsX (A7ZKJ3)
- Escherichia coli O157:H7: plsX (P65737)
- Escherichia coli O157:H7 (strain EC4115 / EHEC): plsX (B5YVV8)
- Escherichia coli O17:K52:H18 (strain UMN026 / ExPEC): plsX (B7NAW6)
- Escherichia coli O1:K1 / APEC: plsX (A1A9Y4)
- Escherichia coli O45:K1 (strain S88 / ExPEC): plsX (B7MJ77)
- Escherichia coli O6:H1 (strain CFT073 / ATCC 700928 / UPEC): plsX (P65736)
- Escherichia coli O6:K15:H31 (strain 536 / UPEC): plsX (Q0TIY4)
- Escherichia coli O7:K1 (strain IAI39 / ExPEC): plsX (B7NKJ0)
- Escherichia coli O8 (strain IAI1): plsX (B7LX24)
- Escherichia coli O81 (strain ED1a): plsX (B7MTM0)
- Escherichia coli O9:H4 (strain HS): plsX (A7ZZ47)
- Escherichia fergusonii (strain ATCC 35469 / DSM 13698 / CCUG 18766 / IAM 14443 / JCM 21226 / LMG 7866 / NBRC 102419 / NCTC 12128 / CDC 0568-73): plsX (B7LT48)
- Exiguobacterium artemiae (strain DSM 17290 / CCUG 55495 / CIP 109462 / JCM 13490 / 255-15) (Exiguobacterium sibiricum): plsX (B1YIN6)
- Exiguobacterium sp. (strain ATCC BAA-1283 / AT1b): plsX (C4L5Z1)
- Fervidobacterium nodosum (strain ATCC 35602 / DSM 5306 / Rt17-B1): plsX (A7HLA7)
- Finegoldia magna (strain ATCC 29328 / DSM 20472 / WAL 2508) (Peptostreptococcus magnus): plsX (B0S1M8)
- Francisella philomiragia subsp. philomiragia (strain ATCC 25017 / CCUG 19701 / FSC 153 / O#319-036): plsX (B0TY16)
- Francisella tularensis subsp. holarctica (strain FTNF002-00 / FTA): plsX (A7NCH8)
- Francisella tularensis subsp. holarctica (strain LVS): plsX (Q2A374)
- Francisella tularensis subsp. holarctica (strain OSU18): plsX (Q0BLP7)
- Francisella tularensis subsp. mediasiatica (strain FSC147): plsX (B2SFU3)
- Francisella tularensis subsp. novicida (strain ATCC 15482 / CCUG 33449 / U112): plsX (A0Q7J6)
- Francisella tularensis subsp. tularensis (strain FSC 198): plsX (Q14GM4)
- Francisella tularensis subsp. tularensis (strain SCHU S4 / Schu 4): plsX (Q5NF71)
- Francisella tularensis subsp. tularensis (strain WY96-3418): plsX (A4IWY2)
- Fusobacterium nucleatum subsp. nucleatum (strain ATCC 25586 / DSM 15643 / BCRC 10681 / CIP 101130 / JCM 8532 / KCTC 2640 / LMG 13131 / VPI 4355): plsX (Q8RGX8)
- Geobacillus kaustophilus (strain HTA426): plsX (Q5L0Q7)
- Geobacillus sp. (strain WCH70): plsX (C5D8T2)
- Geobacillus thermodenitrificans (strain NG80-2): plsX (A4IM63)
- Geobacter metallireducens (strain ATCC 53774 / DSM 7210 / GS-15): plsX (Q39V94)
- Geobacter sp. (strain M21): plsX (C6E341)
- Geobacter sulfurreducens (strain ATCC 51573 / DSM 12127 / PCA): plsX (Q74CS2)
- Geotalea daltonii (strain DSM 22248 / JCM 15807 / FRC-32) (Geobacter daltonii): plsX (B9M0V8)
- Geotalea uraniireducens (strain Rf4) (Geobacter uraniireducens): plsX (A5GF59)
- Gloeobacter violaceus (strain ATCC 29082 / PCC 7421): plsX (Q7NMG6)
- Gloeothece citriformis (strain PCC 7424) (Cyanothece sp. (strain PCC 7424)): plsX (B7KJP7)
- Gluconacetobacter diazotrophicus (strain ATCC 49037 / DSM 5601 / CCUG 37298 / CIP 103539 / LMG 7603 / PAl5): plsX (A9HS30)
- Gluconobacter oxydans (strain 621H) (Gluconobacter suboxydans): plsX (Q5FUN6)
- Granulibacter bethesdensis (strain ATCC BAA-1260 / CGDNIH1): plsX (Q0BTE1)
- Haemophilus ducreyi (strain 35000HP / ATCC 700724): plsX (Q7VN19)
- Halalkalibacterium halodurans (strain ATCC BAA-125 / DSM 18197 / FERM 7344 / JCM 9153 / C-125) (Bacillus halodurans): plsX (Q9KA01)
- Halorhodospira halophila (strain DSM 244 / SL1) (Ectothiorhodospira halophila (strain DSM 244 / SL1)): plsX (A1WWE9)
- Halothermothrix orenii (strain H 168 / OCM 544 / DSM 9562): plsX (B8CWW2)
- Helicobacter acinonychis (strain Sheeba): plsX (Q17YQ3)
- Helicobacter hepaticus (strain ATCC 51449 / 3B1): plsX (Q7VIC6)
- Helicobacter pylori (strain ATCC 700392 / 26695) (Campylobacter pylori): plsX (O24993)
- Helicobacter pylori (strain DSM 105292 / G27): plsX (B5Z9X1)
- Helicobacter pylori (strain HPAG1): plsX (Q1CUW0)
- Helicobacter pylori (strain J99 / ATCC 700824) (Campylobacter pylori J99): plsX (Q9ZMN1)
- Helicobacter pylori (strain P12): plsX (B6JKD4)
- Helicobacter pylori (strain Shi470): plsX (B2US31)
- Heliobacterium modesticaldum (strain ATCC 51547 / Ice1): plsX (B0TGV6)
- Herminiimonas arsenicoxydans: plsX (A4G6T3)
- Herpetosiphon aurantiacus (strain ATCC 23779 / DSM 785 / 114-95): plsX (A9AYC1)
- Hydrogenovibrio crunogenus (strain DSM 25203 / XCL-2) (Thiomicrospira crunogena): plsX (Q31HR8)
- Hyphomonas neptunium (strain ATCC 15444): plsX (Q0C313)
- Idiomarina loihiensis (strain ATCC BAA-735 / DSM 15497 / L2-TR): plsX (Q5QZ38)
- Jannaschia sp. (strain CCS1): plsX (Q28RG0)
- Janthinobacterium sp. (strain Marseille) (Minibacterium massiliensis): plsX (A6SXP8)
- Klebsiella pneumoniae subsp. pneumoniae (strain ATCC 700721 / MGH 78578): plsX (A6T7F0)
- Klebsiella variicola (strain 342) (Klebsiella pneumoniae): plsX (B5XXI0)
- Koribacter versatilis (strain Ellin345): plsX (Q1IJ05)
- Lacticaseibacillus casei (strain BL23) (Lactobacillus casei): plsX (B3WEV8)
- Lacticaseibacillus paracasei (strain ATCC 334 / BCRC 17002 / CCUG 31169 / CIP 107868 / KCTC 3260 / NRRL B-441) (Lactobacillus paracasei): plsX (Q038I4)
- Lactiplantibacillus plantarum (strain ATCC BAA-793 / NCIMB 8826 / WCFS1) (Lactobacillus plantarum): plsX (Q88WK2)
- Lactobacillus acidophilus (strain ATCC 700396 / NCK56 / N2 / NCFM): plsX (Q5FJI7)
- Lactobacillus delbrueckii subsp. bulgaricus (strain ATCC 11842 / DSM 20081 / BCRC 10696 / JCM 1002 / NBRC 13953 / NCIMB 11778 / NCTC 12712 / WDCM 00102 / Lb 14): plsX (Q1G9J9)
- Lactobacillus delbrueckii subsp. bulgaricus (strain ATCC BAA-365 / Lb-18): plsX (Q049Q4)
- Lactobacillus gasseri (strain ATCC 33323 / DSM 20243 / BCRC 14619 / CIP 102991 / JCM 1131 / KCTC 3163 / NCIMB 11718 / NCTC 13722 / AM63): plsX (Q044F9)
- Lactobacillus helveticus (strain DPC 4571): plsX (A8YVV0)
- Lactobacillus johnsonii (strain CNCM I-12250 / La1 / NCC 533): plsX (Q74IP0)
- Lactococcus lactis subsp. cremoris (strain MG1363): plsX (A2RHF3)
- Lactococcus lactis subsp. cremoris (strain SK11): plsX (Q033D4)
- Lactococcus lactis subsp. lactis (strain IL1403) (Streptococcus lactis): plsX (Q9CJC7)
- Laribacter hongkongensis (strain HLHK9): plsX (C1DCE9)
- Latilactobacillus sakei subsp. sakei (strain 23K) (Lactobacillus sakei subsp. sakei): plsX (Q38XS5)
- Lawsonia intracellularis (strain PHE/MN1-00): plsX (Q1MS07)
- Legionella pneumophila (strain Corby): plsX (A5IBN4)
- Legionella pneumophila (strain Lens): plsX (Q5WWV6)
- Legionella pneumophila (strain Paris): plsX (Q5X5H3)
- Legionella pneumophila subsp. pneumophila (strain Philadelphia 1 / ATCC 33152 / DSM 7513): plsX (Q5ZVP8)
